IRS2 (insulin receptor substrate 2)
Signalling relations curated in SPIKE. Organism: Homo sapiens.

Member of: IRS [cytosol] (family)
Upstream: JAK1 activates (+) IRS2 by phosphorylation [Johnston 1995, PMID 7499365] [Zhou 2001, PMID 11591769]
Upstream: INSR activates (+) IRS2 by phosphorylation [Cohen 2001, PMID 11584304]
Upstream: FES activates (+) IRS2 by phosphorylation [Jiang 2000, PMID 10856136]
Upstream: JAK3 activates (+) IRS2 by phosphorylation [Johnston 1995, PMID 7499365]
Upstream: ATM regulates (effect not stated) IRS2 by phosphorylation [Matsuoka 2007, PMID 17525332]
Interacts with: GRB2 [PMID 11305324]; IGF1R (Y2H) [PMID 8662806]; SFN [PMID 15778465]; IL4R [PMID 10233717]; YWHAQ (Y2H) [PMID 17145710, 17353931]; JAK3 [PMID 7499365]; JAK1 [PMID 7499365]; INSR (Y2H) [PMID 8662806]; PIK3CA [PMID 9113989]; PIK3CD [PMID 9113989]; PIK3R1 [PMID 9233603]; YWHAZ [PMID 15161933]; YWHAG (Y2H) [PMID 15324660, 17145710, 17353931]; YWHAB (Y2H) [PMID 15324660, 17145710, 17353931]